Irbesartan
KEGG compound C07469

Properties
- Formula: C25H28N6O
- Exact mass: 428.2325
- Mol weight: 428.53

Comment
- Same as: D00523

Cross-references
- CAS: 138402-11-6
- PubChem: 9672
- ChEBI: 5959
- J-GLOBAL: J549.417F
